methanesulfonate monooxygenase (NADH)
EC 1.14.13.111
Class: Oxidoreductases > Acting on paired donors, with incorporation or reduction of molecular oxygen > With NADH or NADPH as one donor, and incorporation of one atom of oxygen into the other donor
Systematic name: methanesulfonate,NADH:oxygen oxidoreductase
Also called: mesylate monooxygenase; mesylate,reduced-FMN:oxygen oxidoreductase; MsmABC; methanesulfonic acid monooxygenase; MSA monooxygenase; MSAMO

Reaction
methanesulfonate + NADH + H+ + O2 = formaldehyde + NAD+ + sulfite + H2O

Reactions in KEGG
Methanesulfonic acid + NADH + H+ + Oxygen <=> Formaldehyde + NAD+ + Sulfite + H2O (R09513)

Substrates
methanesulfonate; NADH; H+; O2

Products
formaldehyde; NAD+; sulfite; H2O

Pathways
Sulfur metabolism (map00920)
Metabolic pathways (map01100)
Microbial metabolism in diverse environments (map01120)

Comment
A flavoprotein. Methanesulfonate is the simplest of the sulfonates and is a substrate for the growth of certain methylotrophic microorganisms. Compared with EC 1.14.14.5, alkanesulfonate monooxygenase, this enzyme has a restricted substrate range that includes only the short-chain aliphatic sulfonates (methanesulfonate to butanesulfonate) and excludes all larger molecules, such as arylsulfonates [1]. The enzyme from the bacterium Methylosulfonomonas methylovora is a multicomponent system comprising a hydroxylase, a reductase (MsmD) and a ferredoxin (MsmC). The hydroxylase has both large (MsmA) and small (MsmB) subunits, with each large subunit containing a Rieske-type [2Fe-2S] cluster. cf. EC 1.14.14.34, methanesulfonate monooxygenase (FMNH2).

Orthologs
methanesulfonate monooxygenase subunit beta (msmB, K16969)
methanesulfonate monooxygenase subunit alpha (msmA, K16968)

History
EC 1.14.13.111 created 2009 as EC 1.14.14.6, transferred 2010 to EC 1.14.13.111, modified 2016

References
de Marco P et al. Molecular analysis of a novel methanesulfonic acid monooxygenase from the methylotroph Methylosulfonomonas methylovora. J Bacteriol 181:2244-51 (1999) PMID:10094704
Higgins TP et al. Metabolism of methanesulfonic acid involves a multicomponent monooxygenase enzyme. Microbiology 142 ( Pt 2):251-60 (1996) PMID:8932698
